Pathway figure: Pathway mined metabolites as visualised by MetaboViz plugin
Paper: Pathomx: an interactive workflow-based tool for the analysis of metabolomic data. Martin A Fitzpatrick, et al. BMC Bioinformatics. 2014;15(1):396. PMC4271363, F5

Caption: Pathway mined metabolites as visualised by MetaboViz plugin. Pathways identified by the Pathway Mining plugin and rendered using the included MetaViz plugin. Changes are visualised on a red-blue scale, showing up- and down-regulated metabolites respectively. Analysis shows down-regulation of TCA cycle metabolites, together with low NAD as an indicator of oxygen-dependent electron-transport chain failure.
